Olfr508 (MGI:MGI:3030342)
Organism: Mus musculus
Type: Gene Ontology causal activity model

Annotated activities:
- Or5p80 acts causally upstream of or within sensory perception of smell [PMID 14611657]
- Or5p80 acts causally upstream of or within G protein-coupled receptor signaling pathway [PMID 14611657]
- Or5p80 has olfactory receptor activity [PMID 14611657]
Other statements:
- Or5p80 (located in membrane) [PMID 14611657]